Palld (MGI:MGI:1919583)
Organism: Mus musculus
Type: Gene Ontology causal activity model

Annotated activities:
- Palld acts causally upstream of or within keratinocyte development [mutant phenotype: PMID 24012369]
- Palld acts causally upstream of or within actin cytoskeleton organization (occurs in keratinocyte) [mutant phenotype: PMID 24012369]
- Palld acts causally upstream of or within epithelial cell morphogenesis (results in morphogenesis of keratinocyte) [mutant phenotype: PMID 24012369]